Organism: Yersinia pseudotuberculosis serotype I (strain IP32953)

Sub-pathway: (S)-tetrahydrodipicolinate from L-aspartate
Step 3 of 4: 4-hydroxy-tetrahydrodipicolinate synthase, gene dapA (YPTB2783), UniProt Q668F7, EC 4.3.3.7
  L-aspartate 4-semialdehyde + pyruvate = (2S,4S)-4-hydroxy-2,3,4,5-tetrahydrodipicolinate + H2O + H(+) [RHEA:34171]
  Location: Cytoplasm
  Evidence for the pathway: by sequence model
Step 4 of 4: 4-hydroxy-tetrahydrodipicolinate reductase, gene dapB (YPTB0622), UniProt Q66ER9, EC 1.17.1.8
  (S)-2,3,4,5-tetrahydrodipicolinate + NAD(+) + H2O = (2S,4S)-4-hydroxy-2,3,4,5-tetrahydrodipicolinate + NADH + H(+) [RHEA:35323]
  (S)-2,3,4,5-tetrahydrodipicolinate + NADP(+) + H2O = (2S,4S)-4-hydroxy-2,3,4,5-tetrahydrodipicolinate + NADPH + H(+) [RHEA:35331]
  Location: Cytoplasm
  Evidence for the pathway: by sequence model

Sub-pathway: LL-2,6-diaminopimelate from (S)-tetrahydrodipicolinate (succinylase route)
Step 1 of 3: 2,3,4,5-tetrahydropyridine-2,6-dicarboxylate N-succinyltransferase, gene dapD (YPTB3006), UniProt Q667I6, EC 2.3.1.117
  (S)-2,3,4,5-tetrahydrodipicolinate + succinyl-CoA + H2O = (S)-2-succinylamino-6-oxoheptanedioate + CoA [RHEA:17325]
  Location: Cytoplasm
  Evidence for the pathway: by sequence model
Step 3 of 3: Succinyl-diaminopimelate desuccinylase, gene dapE (YPTB2775), UniProt Q668G5, EC 3.5.1.18
  N-succinyl-(2S,6S)-2,6-diaminopimelate + H2O = (2S,6S)-2,6-diaminopimelate + succinate [RHEA:22608]
  Cofactors: Zn(2+), Co(2+)
  Function: Catalyzes the hydrolysis of N-succinyl-L,L-diaminopimelic acid (SDAP), forming succinate and LL-2,6-diaminopimelate (DAP), an intermediate involved in the bacterial biosynthesis of lysine and meso-diaminopimelic acid, an essential component of bacterial cell walls.
  Evidence for the pathway: by sequence model

Sub-pathway: DL-2,6-diaminopimelate from LL-2,6-diaminopimelate
Step 1 of 1: Diaminopimelate epimerase, gene dapF (YPTB0190), UniProt Q66FZ5, EC 5.1.1.7
  (2S,6S)-2,6-diaminopimelate = meso-2,6-diaminopimelate [RHEA:15393]
  Location: Cytoplasm
  Evidence for the pathway: by sequence model

Pathway: L-lysine biosynthesis via DAP pathway (amino-acid biosynthesis) in Yersinia pseudotuberculosis serotype I (strain IP32953).
